A lipid-related gene of Arabidopsis thaliana (LIPID MAPS Proteome Database).

Similarity: Contains 1 C2 domain.
Similarity: Contains 1 C2 domain. {ECO:0000256 RuleBase:RU003412}.
Domains: C2 domain

Name of this entry: AT1G07310, calcium-dependent lipid-binding domain protein (Arabidopsis thaliana).